16-hydroxycleroda-3,13(14)-dien-15,16-olide
Mus musculus, Comparative Toxicogenomics Database, MeSH C072581

16-hydroxycleroda-3,13(14)-dien-15,16-olide results in decreased expression of protein:
- Bcl2, Cdc42, Ctnnb1, Ptk2, Rac1, Smad2, Smad3, Vim (PMID 23628706)

16-hydroxycleroda-3,13(14)-dien-15,16-olide results in decreased activity of protein:
- Mmp2, Mmp9 (PMID 23628706)

16-hydroxycleroda-3,13(14)-dien-15,16-olide results in decreased expression of protein modified form:
- Ptk2 (PMID 23628706)

16-hydroxycleroda-3,13(14)-dien-15,16-olide results in decreased phosphorylation of protein:
- Ptk2 (PMID 23628706)

16-hydroxycleroda-3,13(14)-dien-15,16-olide results in increased expression of protein:
- Trp53 (PMID 23628706)

Effects on cell and tissue processes:
- 16-hydroxycleroda-3,13(14)-dien-15,16-olide results in decreased peptidyl-tyrosine autophosphorylation, in Neural Stem Cells, Neuroglia, Cell Line, Tumor, Hybrid Cells (PMID 23628706)
- [16-hydroxycleroda-3,13(14)-dien-15,16-olide results in decreased peptidyl-tyrosine autophosphorylation] which results in decreased phosphorylation of PTK2 protein, in Neural Stem Cells, Neuroglia, Cell Line, Tumor, Hybrid Cells (PMID 23628706)
- 16-hydroxycleroda-3,13(14)-dien-15,16-olide results in increased positive regulation of apoptotic process, in Neural Stem Cells, Neuroglia, Cell Line, Tumor, Hybrid Cells (PMID 23628706)
- 16-hydroxycleroda-3,13(14)-dien-15,16-olide results in decreased positive regulation of cell population proliferation, in Neural Stem Cells, Neuroglia, Cell Line, Tumor, Hybrid Cells (PMID 23628706)
- 16-hydroxycleroda-3,13(14)-dien-15,16-olide results in decreased positive regulation of filopodium assembly, in Neural Stem Cells, Neuroglia, Cell Line, Tumor, Hybrid Cells (PMID 23628706)
- 16-hydroxycleroda-3,13(14)-dien-15,16-olide results in decreased positive regulation of G1/S transition of mitotic cell cycle, in Neural Stem Cells, Neuroglia, Cell Line, Tumor, Hybrid Cells (PMID 23628706)
